Signal transduction in motility and chemotaxis

Organism: Bacillus subtilis 168
Source: SubtiWiki functional category

Parent categories: Lifestyles > Exponential and early post-exponential lifestyles > Motility and chemotaxis

Sub-categories: Soluble chemoreceptors; Membrane-bound chemoreceptors; Additional chemotaxis signal transduction and regulatory proteins; Soluble signalling proteins; Coupling proteins

Genes and their functions:
- cheA (BSU_16430): chemotactic signal modulator
   product: two-component sensor kinase
   reaction: autophosphorylation, phosphorylation of cheY and cheB [PMID 11553614]; ATP + protein L-histidine => ADP + protein N-phospho-L-histidine (according to UniProt)
   effectors: phosphorylation of cheA is stimulated by interaction with the complex of deaminated mcpC-cheD [PMID 22931217]; the kinase activity of cheA is activated by chemoreceptors bound to cheD [PMID 23226535]
   modification: autophosphorylation on a His residue
   localization: membrane (according to UniProt); localizes to the cell poles [PMID 21098025]
- cheB (BSU_16420): motility and chemotaxis
   product: MCP-glutamate methylesterase / two-component response regulator-like
   EC: 3.1.1.61
   reaction: [protein]-L-glutamate 5-O-methyl ester + H2O => H+ + L-glutamyl-[protein] + methanol (according to UniProt); H2O + L-glutaminyl-[protein] => L-glutamyl-[protein] + NH4+ (according to UniProt)
   modification: phosphorylated on a Asp residue by cheA [PMID 11553614]
   localization: cytoplasm (according to UniProt)
- cheC (BSU_16450): motility and chemotaxis
   product: cheY-P phosphatase
   reaction: cheY-P phosphatase; controls binding of cheD to chemoreceptors in response to the levels of cheY-P [PMID 23226535]
   effectors: interaction with cheD enhances phosphatase activity towards cheY-P [PMID 17908686]
- cheD (BSU_16460): motility and chemotaxis
   product: protein deaminase, cheC activity modulator
   EC: 3.5.1.44
   reaction: binds chemoreceptors and increases their ability to activate the kinase activity of cheA [PMID 23226535]; H2O + L-glutaminyl-[protein] => L-glutamyl-[protein] + NH4+ (according to UniProt); deaminates Gln-586, Gln-593, and Gln594 in mcpA [PMID 22931217]; deaminates Gln-609 in mcpC [PMID 22931217]
- cheR (BSU_22720): motility, chemotaxis
   product: MCPs methyltransferase
   EC: 2.1.1.80
   reaction: methylation of specific glutamate residues in the cytoplasmic domain of methyl-accepting chemotactic protein receptors (MCPRs); L-glutamyl-[protein] + S-adenosyl-L-methionine => [protein]-L-glutamate 5-O-methyl ester + S-adenosyl-L-homocysteine (according to UniProt)
- cheY (BSU_16330): modulation of flagellar switch bias
   product: two-component response regulator
   modification: phosphorylated by cheA on an Asp residue; dephosphorylated by cheC [PMID 23226535]
   localization: cytoplasm (according to UniProt)
- cheV (BSU_14010): control of CheA activity
   product: CheA modulator
   modification: the C-terminal two-component receiver domain is phosphorylated on a Asp residue by cheA [PMID 11553614]
   localization: forms lateral clusters (phosphorylated form), but in the presence of high asparagine concentration (non-phosphorylated form) there is a reversible re-localization to the poles of the cell [PMID 21098025]
- cheW (BSU_16440): control of cheA activity
   product: CheA modulator
   localization: cytoplasm (according to UniProt); predominantly present at the cell poles [PMID 21098025]
- hemAT (BSU_10380): movement towards oxygen
   product: haem-based aerotactic transducer
   reaction: required for full expression of the phoD-tatAD-tatCD operon [PMID 23180473]; responsible for attractant response towards phenol and other aromatics at low (micromolar) concentrations [PMID 35007157]
   cofactors: heme
   localization: forms clusters at the cell poles [PMID 21515776]; homogeneous cytoplasmic distribution in chain-forming cells during the logarithmic phase [PMID 23180473]; polar foci in individual cells at later growth stages [PMID 23180473]
- yfmS (BSU_07360): control of chemotaxis
   product: soluble chemotaxis receptor
   localization: forms clusters at the cell poles [PMID 21515776]
- mcpA (BSU_31240): control of chemotaxis, sensing of acidic enviromnents
   product: methyl-accepting chemotaxis protein
   reaction: responsible for repellent response towards phenol and other aromatics (via the signaling domain) [PMID 35007157]
   modification: deamination of Gln-586, Gln-593, and Gln-594 (by cheD) [PMID 22931217]
   localization: cell membrane [PMID 18763711, 21515776]
- mcpB (BSU_31260): control of chemotaxis, sensing of different compounds
   product: methyl-accepting chemotaxis protein
   effectors: asparagine (binds to the part of McpB that is exposed to the exterior) [PMID 19864420]
   kinetics: K(D) for asparagine: 14 myM [PMID 19864420]
   modification: methylated at residues Gln371, Glu630, and Glu637 [PMID 20864474]
   localization: cell membrane [PMID 18763711, 21515776]; localized at the cell poles, but in the presence of high asparagine concentration there is a reversible re-localization to the sides of the cell (lateral clusters) [PMID 21098025]
- mcpC (BSU_13950): control of chemotaxis to proline, threonine, glycine, serine, lysine, valine and arginine
   product: methyl-accepting chemotaxis protein
   reaction: deaminated mcpC stimulates phosphorylation of cheA [PMID 22931217]; responsible for attractant response towards phenol and other aromatics at low (micromolar) concentrations [PMID 35007157]
   modification: deamination of Gln-609 (by cheD) [PMID 22931217], deaminated mcpC stimulates phosphorylation of cheA [PMID 22931217]
   localization: cell membrane [PMID 18763711, 21515776]
- tlpA (BSU_31250): control of chemotaxis, sensing of acidic environments
   product: methyl-accepting chemotaxis protein
   localization: cell membrane [PMID 21515776], Polar (Septum) [PMID 16479537]; accumulates at strongly curved membrane areas generated during cell division [PMID 26522943]
- tlpB (BSU_31230): control of chemotaxis, sensing of alkaline environments
   product: methyl-accepting chemotaxis protein
   localization: cell membrane [PMID 21515776]
- tlpC (BSU_03440): control of chemotaxis
   product: methyl-accepting chemotaxis protein
   localization: cell membrane [PMID 21515776]
- yoaH (BSU_18610): control of chemotaxis
   product: membrane-bound chemotaxis receptor
   localization: cell membrane [PMID 21515776]
- yvaQ (BSU_33690): control of chemotaxis
   product: membrane-bound chemotaxis receptor
   localization: cell membrane (according to UniProt)
- csrA (BSU_35370): control of hag translation
   product: RNA chaperone, motility regulator
   reaction: csrA binds the hag mRNA to inhibit translation [PMID 21895793]; binds sr1 RNA and ahrC mRNA to promote their base pairing and to control arginine metabolism [PMID 31043113]
   effectors: csrA is sequestered by interaction with fliW (the two proteins form a conserved module in many bacteria) [PMID 21895793, 27516547]
   localization: cytoplasm (according to UniProt)
- epr (BSU_38400): protein degradation
   product: minor extracellular serine protease
   localization: extracellular (signal peptide) [PMID 18957862]
- epsE (BSU_34330): biofilm formation
   product: glycosyltransferase, inhibitor of motility
   reaction: arrests flagellar rotation in a manner similar to that of a clutch, by disengaging motor force-generating elements in cells embedded in the biofilm matrix, separates the cytoplasmic fliG motor from the motA-motB stator [PMID 18566286]; biosynthesis of extracellular polysaccharides [PMID 21170308]
   modification: phosphorylated by epsB on a Tyr residue [PMID 25085422]
   localization: cell membrane, forms spots at flagellar basal bodies [PMID 18566286]
- flgM (BSU_35430): control of sigD activity
   product: anti-sigD
   localization: secreted and extracellularly degraded by the proteases epr and wprA [PMID 25313396]; secretion of FlgM requires the fliF/fliG basal body proteins, the flagellar type III export apparatus components fliO, fliP, fliQ, fliR, flhA, and flhB, and the substrate specificity switch regulator fliK [PMID 25313396]
- fliY (BSU_16320): movement and chemotaxis
   product: flagellar C ring protein
   reaction: dephosphorylation of cheY-P [PMID 30455280]
   modification: phosphorylated on Arg-251 [PMID 22517742]
   localization: cell membrane (according to UniProt)
- lonA (BSU_28200): protein quality control, control of swarming motility
   product: class III heat-shock ATP-dependent protease
   reaction: Hydrolysis of proteins in presence of ATP (according to UniProt); inhibits swarming motility by preventing accumulation of SwrA in liquid medium [PMID 25538299]
   localization: coincident with the nucleoid during normal growth and localized to the forespore during development [PMID 18689473]
- luxS (BSU_30670): methionine salvage
   product: S-ribosylhomocysteine lyase
   EC: 4.4.1.21
   reaction: S-(5-deoxy-D-ribos-5-yl)-L-homocysteine => (S)-4,5-dihydroxypentane-2,3-dione + L-homocysteine (according to UniProt)
   effectors: subject to feedback inhibition [PMID 19258532]
- motI (BSU_22910): control of motA activity
   product: c-di-GMP receptor protein
   cofactors: c-di-GMP [PMID 22821967]
   effectors: binding of c-di-GMP stimulates the inhibitory interaction with motA [PMID 22821967]
   localization: forms motA-dependent spots at the membrane [PMID 29196522]
- pdeH (BSU_31740): degradation of c-di-GMP
   product: c-di-GMP degrading phosphodiesterase
   EC: 3.1.3.71
   reaction: degradation of c-di-GMP [PMID 23893111]
- rho (BSU_37080): transcriptional termination
   product: transcriptional termination protein
   reaction: binds to RNA sites (rut sites) to facilitate transcription termination (see Table S4 of Delaleau et al. for a list of all 600 rut sites) [PMID 40808302]; prevents the formation of antiterminator-like RNA structures that could otherwise compete with the terminator hairpin [PMID 36154805]
- sigD (BSU_16470): regulation of flagella, motility, chemotaxis and autolysis
   product: RNA polymerase sigma factor SigD
   effectors: interaction with flgM inhibits SigD activity [PMID 10207036]
- smiA (BSU_35319): control of swarming motility
   product: adaptor protein for lonA-mediated degradation of swrA
- swrA (BSU_35230): control of degU activity
   product: swarming motility protein
   reaction: interacts with the N-terminal domain of degU to control the activity of degU [PMID 22496484]
   localization: cytoplasm (according to Swiss-Prot)
- swrAA/2 (BSU_35239): essential for swarming differentiation on solid surfaces
   product: swarming motility protein
- swrB (BSU_16480): control of sigD activity
   localization: membrane-proximal (Spotty) [PMID 16479537]; membrane [PMID 26244495]; localizes as puncta at the membrane in numbers fewer than that of flagellar basal bodies [PMID 34124944]
- swrD (BSU_16299): swarming
   product: swarming protein
